Organism: Homo sapiens

Complexes listed under this subunit:
- [this subunit] x2, BAG5 x2 [PDB; PDB:3a8y]
- BAG1-HSP70 complex: [this subunit], BAG1 [CORUM; PMID 9305631]
- [this subunit] x6 [PDB; PDB:4wv7, PDB:4wv5, PDB:6fhk, PDB:3lof, PDB:4po2]

Subunit: HSPA1A